MNXR157871: Transport of GlyHisLys, Extracellular

Reaction: PMF [side 1] + Glycyl-Histidyl-Lysine [side 1] = PMF [side 2] + Glycyl-Histidyl-Lysine [side 2]
Mass and charge balanced. Transport between compartments.
Compounds:
- PMF (MNXM01; mnx:PMF), H, charge 1, SMILES [H+]
- Glycyl-Histidyl-Lysine (MNXM744724; biggM:glyhislys), C14H25N6O4, charge 1, SMILES NCC(=O)N[C@@H](CC1=CNC=N1)C(=O)N[C@H](CCCC[NH3+])C(=O)O

The same reaction in each source database:
- BiGG GLYHISLYSt (Transport of GlyHisLys, Extracellular): H+ [cytosol] + Glycyl-Histidyl-Lysine [cytosol] = H+ [extracellular] + Glycyl-Histidyl-Lysine [extracellular]
- VMH GLYHISLYSt: h [extracellular] + Glycyl-Histidyl-Lysine [extracellular] => h [cytosol] + Glycyl-Histidyl-Lysine [cytosol]
